KHDRBS2 (KH domain containing, RNA binding, signal transduction associated 2)
Signalling relations curated in SPIKE. Organism: Homo sapiens.

- Upstream: CREB1 activates (+) KHDRBS2 by transcription regulation. CREB1 TF target genes [Sherman 2010, PMID 20864035]
- Interacts with: HNRNPK (IP) [PMID 16189514, 16713569]; EWSR1 (IP) [PMID 16189514, 16713569]; KHDRBS3 (IP) [PMID 16189514]; RBMX (IP) [PMID 16189514]